A compound

## Properties
  Formula: C10H9NO
  Exact mass: 159.0684
  Mol weight: 159.18

## Reactions
  Indolepyruvate <=> this compound + CO2 (R01974, EC 4.1.1.43, 4.1.1.74)
  Tryptamine + H2O + Oxygen <=> this compound + Ammonia + Hydrogen peroxide (R02173, EC 1.4.3.22, 1.4.3.4)
  this compound + NAD+ + H2O <=> Indole-3-acetate + NADH + H+ (R02678, EC 1.2.1.3)
  Indole-3-ethanol + NAD+ <=> this compound + NADH + H+ (R02679, EC 1.1.1.190)
  Indole-3-ethanol + NADP+ <=> this compound + NADPH + H+ (R02680, EC 1.1.1.191)
  this compound + Oxygen + H2O <=> Indole-3-acetate + Hydrogen peroxide (R02681, EC 1.2.3.7)
  Indole-3-acetaldehyde oxime <=> this compound (R08606, EC 1.7.3.-)

## Pathways
  Tryptophan metabolism (map00380)
  Metabolic pathways (map01100)

This compound is Indole-3-acetaldehyde.
KEGG compound C00637
Also called: 2-(Indol-3-yl)acetaldehyde; Indoleacetaldehyde

## Cross-references
  CAS: 2591-98-2
  PubChem: 3910
  ChEBI: 18086
  KNApSAcK: C00000109
  J-GLOBAL: J398.271H
